# (Gal)4 (Glc)1 (GlcNAc)3 (LFuc)2 (Neu5Ac)1
KEGG glycan G04119

Properties
* Mass: 2021.9
* Composition: (Gal)4 (Glc)1 (GlcNAc)3 (LFuc)2 (Neu5Ac)1

Cross-references
* CCSD
* GlyTouCan: G45570JA
* JCGGDB: JCGG-STR010709
